pentose phosphate pathway (non-oxidative branch)

Organism: Arabidopsis thaliana
Source: AraCyc 15.0

Identifier: NONOXIPENT-PWY
Pathway class: Pentose Phosphate Pathways
Part of: pentose phosphate pathway
Evidence: author statement, experimental
References: PMID 12753973, 19744161

Summary:
General Information:

The pentose phosphate pathway is an alternative way of oxidizing glucose. This oxidation is coupled with NADPH synthesis. The pathway has two primary reaction sequences: the pentose phosphate pathway (oxidative branch) I and the pentose phosphate pathway (non-oxidative branch). In the former, β-D-glucose 6-phosphate is oxidized to D-ribulose 5-phosphate; this step is the source of reducing equivalents for biosynthesis reactions in the shape of NADPH. The subsequent non-oxidative portion (the branch represented here) represents a series of transaldolase and transketolase reactions, in which D-ribulose 5-phosphate is converted into β-D-fructofuranose 6-phosphate and D-glyceraldehyde 3-phosphate. As a result this pathway is a source of reducing power and is also important for the conversion of hexoses to pentoses.

This pathway is usually understood to be cytosolic. However, it was shown in spinach that the complete set of pentose phosphate pathway enzymes could be found in the chloroplasts of leaf cells, whereas only enzymes covering the first two steps of the pathway could be found in the cytosol [PMID 12228497].

Additional information on the pathway and its enzymatic regulation can be found in.

Reactions in order:
1. D-ribulose 5-phosphate <=> D-xylulose 5-phosphate (EC 5.1.3.1; RIBULP3EPIM-RXN)
   enzyme: ribulose-phosphate 3-epimerase, encoded by AT5G61410.1, AT3G01850.1, AT1G63290.1; evidence: computational
2. D-ribulose 5-phosphate <=> D-ribose 5-phosphate (EC 5.3.1.6; RIB5PISOM-RXN)
   enzyme: ribose-5-phosphate isomerase, encoded by AT5G44520.2, AT3G04880.1, AT1G71100.1, AT3G04790.1; evidence: computational
   enzyme: ribose-5-phosphate isomerase, encoded by AT2G01290.1; evidence: computational, experimental, PMID 19744161
3. D-ribose 5-phosphate + D-xylulose 5-phosphate <=> D-sedoheptulose 7-phosphate + D-glyceraldehyde 3-phosphate (EC 2.2.1.1; 1TRANSKETO-RXN)
   enzyme: transketolase, encoded by AT3G60750.1, AT2G45290.1; evidence: computational, experimental, PMID 24328790
   follows step 1
4. D-sedoheptulose 7-phosphate + D-glyceraldehyde 3-phosphate <=> β-D-fructofuranose 6-phosphate + D-erythrose 4-phosphate (EC 2.2.1.2; TRANSALDOL-RXN; location: cytosol, chloroplast stroma)
   enzyme: transaldolase, encoded by AT1G12230.2, AT5G13420.1, AT3G60750.1; evidence: computational
   enzyme: transaldolase, encoded by AT2G45290.1; evidence: computational, experimental, PMID 24328790
5. D-erythrose 4-phosphate + D-xylulose 5-phosphate <=> β-D-fructofuranose 6-phosphate + D-glyceraldehyde 3-phosphate (EC 2.2.1.1; 2TRANSKETO-RXN)
   enzyme: transketolase, encoded by AT2G45290.1; evidence: computational
   enzyme: transketolase, encoded by AT3G60750.1; evidence: computational, experimental, PMID 24328790

Genes (12): RPE, AT3G01850, AT1G63290, AT5G44520, DRT102, RSW10, RPI2, EMB3119, AT3G60750, AT2G45290, AT1G12230, TRA2
